# Tribenoside (JAN/USAN/INN)
KEGG drug D01095
Also called: Hemocuron (TN)

## Properties
  Formula: C29H34O6
  Exact mass: 478.2355
  Mol weight: 478.58

## Efficacy
  Hemorrhoid agent (sclerosing)

## Classification
  Anatomical Therapeutic Chemical (ATC) classification > C CARDIOVASCULAR SYSTEM > C05 VASOPROTECTIVES > C05A AGENTS FOR TREATMENT OF HEMORRHOIDS AND ANAL FISSURES FOR TOPICAL USE > C05AX Other agents for treatment of hemorrhoids and anal fissures for topical use > C05AX05 Tribenoside
  Anatomical Therapeutic Chemical (ATC) classification > C CARDIOVASCULAR SYSTEM > C05 VASOPROTECTIVES > C05C CAPILLARY STABILIZING AGENTS > C05CX Other capillary stabilizing agents > C05CX01 Tribenoside
  Therapeutic category of drugs in Japan > 2  Agents affecting individual organs > 25  Urogenital and anal organ agents > 255  Hemorrhoidal preparations > 2559  Others

## Comment
  Therapeutic category: 2559
  ATC code: C05AX05 C05CX01
  Product: D01095<JP>
  Product (mixture): D04688<JP>

## Cross-references
  CAS: 10310-32-4
  PubChem: 7848158
  LigandBox: D01095
  NIKKAJI: J3.431B
